sporulenol synthase
KEGG ortholog K18115
Symbol: sqhC
EC: 4.2.1.137

Functional classification
* KEGG Orthology (KO) > Not Included in Pathway or Brite > Unclassified: metabolism > Enzymes with EC numbers
* Enzymes > 4. Lyases > 4.2  Carbon-oxygen lyases > 4.2.1  Hydro-lyases > 4.2.1.137  sporulenol synthase

Genes in model organisms
* Bacillus subtilis subsp. subtilis 168: sqhC

Cross-references
* COG: COG1657

References
* Sato T et al. Sesquarterpenes (C35 terpenes) biosynthesized via the cyclization of a linear C35 isoprenoid by a tetraprenyl-beta-curcumene synthase and a tetraprenyl-beta-curcumene cyclase: identification of a new terpene cyclase. J Am Chem Soc 133:9734-7 (2011) doi:10.1021/ja203779h
